PathWhiz transport with no transporter recorded (Acinetobacter baylyi (strain ATCC 33305 / BD413 / ADP1))

3 Sodium: Cytosol => Extracellular Space; 2 Potassium: Cytosol <= Extracellular Space